Organism: Methanosarcina mazei (strain ATCC BAA-159 / DSM 3647 / Goe1 / Go1 / JCM 11833 / OCM 88) (Methanosarcina frisia)

Sub-pathway: (R,R)-butane-2,3-diol from pyruvate
Step 2 of 3: Alpha-acetolactate decarboxylase, gene MM_0639, UniProt Q8PZ55, EC 4.1.1.5
  (2S)-2-acetolactate + H(+) = (R)-acetoin + CO2 [RHEA:21580]

Pathway: (R,R)-butane-2,3-diol biosynthesis (polyol metabolism) in Methanosarcina mazei (strain ATCC BAA-159 / DSM 3647 / Goe1 / Go1 / JCM 11833 / OCM 88) (Methanosarcina frisia).
